Pathway: N-acetylneuraminate degradation
Organism: Corynebacterium glutamicum (strain ATCC 13032 / DSM 20300 / JCM 1318 / BCRC 11384 / CCUG 27702 / LMG 3730 / NBRC 12168 / NCIMB 10025 / NRRL B-2784 / 534)

Class: Amino-sugar metabolism

Sub-pathway: D-fructose 6-phosphate from N-acetylneuraminate
Step 3 of 5: N-acetylmannosamine-6-phosphate 2-epimerase, gene nanE (Cgl2648), UniProt Q8NMD0, EC 5.1.3.9
  an N-acyl-D-mannosamine 6-phosphate => an N-acyl-D-glucosamine 6-phosphate [RHEA:23932]
  aldehydo-N-acetyl-D-mannosamine 6-phosphate => N-acetyl-D-glucosamine 6-phosphate [RHEA:25257]
  Function: Epimerase involved in the degradation of sialic acid. Converts N-acetylmannosamine-6-phosphate (ManNAc-6-P) to N-acetylglucosamine-6-phosphate (GlcNAc-6-P).
  Evidence for the pathway: by sequence model
Step 5 of 5: Glucosamine-6-phosphate deaminase, gene nagB (Cgl2644), UniProt Q8NMD4, EC 3.5.99.6
  alpha-D-glucosamine 6-phosphate + H2O = beta-D-fructose 6-phosphate + NH4(+) [RHEA:12172]
  Function: Catalyzes the reversible isomerization-deamination of glucosamine 6-phosphate (GlcN6P) to form fructose 6-phosphate (Fru6P) and ammonium ion.
  Evidence for the pathway: by sequence model
